OptFlux repository model iLC915: Starch and sucrose metabolism
Organism: Komagataella phaffii GS115
17 reactions and 20 genes.

1. alpha-D-Glucose 1-phosphate 1,6-phosphomutase
   alpha-D-Glucose 1-phosphate_C6H13O9P <=> alpha-D-Glucose 6-phosphate_C6H13O9P  (cytoplasm)
   Genes: PAS_chr1-4_0264 or PAS_chr2-1_0771

2. UDPglucose:D-glucose-6-phosphate 1-alpha-D-glucosyltransferase
   alpha-D-Glucose 6-phosphate_C6H13O9P + UDP-glucose_C15H24N2O17P2 => alpha,alpha'-Trehalose 6-phosphate_C12H23O14P + UDP_C9H14N2O12P2  (cytoplasm)
   Genes: (PAS_c131_0017 and PAS_chr2-1_0739) and PAS_chr1-3_0054

3. Trehalose-6-phosphate phosphohydrolase
   alpha,alpha'-Trehalose 6-phosphate_C12H23O14P + H2O_H2O => alpha,alpha-Trehalose_C12H22O11 + Orthophosphate_H3PO4  (cytoplasm)
   Genes: PAS_chr1-3_0054

4. alpha,alpha-trehalose glucohydrolase
   alpha,alpha-Trehalose_C12H22O11 + H2O_H2O => 2 alpha-D-Glucose_C6H12O6  (cytoplasm)
   Genes: PAS_chr4_0816

5. 1,4-alpha-D-Glucan:1,4-alpha-D-glucan 4-alpha-D-glycosyltransferase
   alpha-D-Glucose_C6H12O6 + Amylose => Maltose_C12H22O11  (cytoplasm)
   Genes: PAS_chr2-2_0437

6. maltose glucohydrolase
   H2O_H2O + Maltose_C12H22O11 => 2 alpha-D-Glucose_C6H12O6  (cytoplasm)

7. 1,4-alpha-D-Glucan:orthophosphate alpha-D-glucosyltransferase
   Orthophosphate_H3PO4 + Starch => Amylose + D-Glucose 1-phosphate_C6H13O9P  (cytoplasm)
   Genes: PAS_chr2-1_0173

8. 1,4-alpha-D-Glucan:orthophosphate alpha-D-glucosyltransferase
   Orthophosphate_H3PO4 + Glycogen_C24H42O21 => alpha-D-Glucose-1-phosphate  (cytoplasm)
   Genes: PAS_chr2-1_0173

9. cellobiose glucohydrolase
   H2O_H2O + Cellobiose_C12H22O11 => 2 beta-D-Glucose_C6H12O6  (cytoplasm)
   Genes: PAS_chr4_0013

10. Dextrin 6-alpha-D-glucanohydrolase
   H2O_H2O + Starch => alpha-D-Glucose_C6H12O6 + Amylose  (cytoplasm)
   Genes: PAS_chr2-2_0437

11. alpha,alpha-trehalose glucohydrolase
   alpha,alpha-Trehalose_C12H22O11 + H2O_H2O => 2 alpha-D-Glucose_C6H12O6  (extracellular)
   Genes: PAS_chr4_0342

12. 1,4-alpha-D-Glucan glucohydrolase
   H2O_H2O + Starch => alpha-D-Glucose_C6H12O6  (cytoplasm)
   Genes: PAS_chr4_0579

13. UTP:alpha-D-glucose-1-phosphate uridylyltransferase
   UTP_C9H15N2O15P3 + alpha-D-Glucose 1-phosphate_C6H13O9P <=> UDP-glucose_C15H24N2O17P2 + Diphosphate_P2H4O7  (cytoplasm)
   Genes: PAS_chr1-3_0122

14. UDP-glucose:glycogen
   UDP-glucose_C15H24N2O17P2 => UDP_C9H14N2O12P2 + Glycogen_C24H42O21 + H+_H  (cytoplasm)
   Genes: PAS_chr4_0847 or PAS_chr3_0781

15. Dextrin 6-alpha-D-glucanohydrolase
   H2O_H2O + Glycogen_C24H42O21 => alpha-D-Glucose_C6H12O6  (cytoplasm)
   Genes: PAS_chr4_0579 or PAS_chr2-2_0437

16. UDPglucose:1,3-beta-D-glucan 3-beta-D-glucosyltransferase
   UDP-glucose_C15H24N2O17P2 => 1,3-beta-D-Glucan + UDP_C9H14N2O12P2  (cytoplasm)
   Genes: (PAS_chr2-1_0661 or PAS_chr1-3_0225) or PAS_chr2-1_0263

17. 1,3-beta-Glucan glucohydrolase
   1,3-beta-D-Glucan + H2O_H2O => alpha-D-Glucose_C6H12O6  (cytoplasm)
   Genes: (PAS_chr1-4_0082 or PAS_chr2-1_0454) or PAS_chr4_0692